MNXR122927: beta-ketoacyl-[acyl-carrier-protein] synthase I

Reaction: malonyl-CoA (MNXM1106093) + H(+) (MNXM1) + O-(S-tetradecanoylpantetheine-4'-phosphoryl)-L-serine residue (MNXM728549) = CO2 (MNXM13) + CoA (MNXM727276) + O-(S-3-oxohexadecanoylpantetheine-4'-phosphoryl)-L-serine residue (MNXM728602)
Mass and charge balanced.
Compounds:
- malonyl-CoA (MNXM1106093; chebi:57384), C24H33N7O19P3S, charge -5, SMILES CC(C)(COP(=O)([O-])OP(=O)([O-])OC[C@H]1O[C@@H](N2C=NC3=C2N=CN=C3N)[C@H](O)[C@@H]1OP(=O)([O-])[O-])[C@@H](O)C(=O)NCCC(=O)NCCSC(=O)CC(=O)[O-]
- H(+) (MNXM1; mnx:PROTON), H, charge 1, SMILES [H+]
- O-(S-tetradecanoylpantetheine-4'-phosphoryl)-L-serine residue (MNXM728549; chebi:78477), C28H51N3O9PS*2, charge -1, SMILES [*]N[C@@H](COP(=O)([O-])OCC(C)(C)[C@@H](O)C(=O)NCCC(=O)NCCSC(=O)CCCCCCCCCCCCC)C([*])=O
- CO2 (MNXM13; chebi:16526), CO2, charge 0, SMILES O=C=O
- CoA (MNXM727276; chebi:57287), C21H32N7O16P3S, charge -4, SMILES CC(C)(COP(=O)([O-])OP(=O)([O-])OC[C@H]1O[C@@H](N2C=NC3=C2N=CN=C3N)[C@H](O)[C@@H]1OP(=O)([O-])[O-])[C@@H](O)C(=O)NCCC(=O)NCCS
- O-(S-3-oxohexadecanoylpantetheine-4'-phosphoryl)-L-serine residue (MNXM728602; chebi:78478), C30H53N3O10PS*2, charge -1, SMILES [*]N[C@@H](COP(=O)([O-])OCC(C)(C)[C@@H](O)C(=O)NCCC(=O)NCCSC(=O)CC(=O)CCCCCCCCCCCCC)C([*])=O
EC numbers: 2.3.1.41 (beta-ketoacyl-[acyl-carrier-protein] synthase I); 2.3.1.85 (fatty-acid synthase system); 2.3.1.86 (fatty-acyl-CoA synthase system)

The same reaction in each source database:
- MetaCyc RXN-9654: a myristoyl-[acp] + malonyl-CoA + H+ => a 3-oxohexadecanoyl-[acp] + CO2 + coenzyme A
- MetaCyc RXN66-639: a myristoyl-[acp domain within a fatty acid synthase] + malonyl-CoA + H+ => a 3-oxohexadecanoyl-[acp domain within a fatty acid synthase] + CO2 + coenzyme A
